MNXR193550: reaction in the MetaNetX namespace

Reaction: UDP (MNXM1102128) + alpha-D-GlcNAc-(1->3)-beta-D-GalNAc-(1->3)-alpha-D-Gal-(1->4)-beta-D-Gal-(1->3)-alpha-D-GalNAc-PP-Und (MNXM1132622) + H(+) (MNXM1) = UDP-N-acetyl-alpha-D-glucosamine (MNXM1104529) + beta-D-GalNAc-(1->3)-alpha-D-Gal-(1->4)-beta-D-Gal-(1->3)-alpha-D-GalNAc-PP-Und (MNXM1132621)
Mass and charge balanced.
EC numbers: 2.4.1

The same reaction in each source database:
- MetaCyc RXN-21941: UDP-N-acetyl-alpha-D-glucosamine + beta-D-GalNAc-(1->3)-alpha-D-Gal-(1->4)-beta-D-Gal-(1->3)-alpha-D-GalNAc-PP-Und => UDP + alpha-D-GlcNAc-(1->3)-beta-D-GalNAc-(1->3)-alpha-D-Gal-(1->4)-beta-D-Gal-(1->3)-alpha-D-GalNAc-PP-Und + H+
